Pathway: Secondary metabolite biosynthesis
Organism: Alternaria alternata (Alternaria rot fungus) (Torula alternata)

Class: Secondary metabolite biosynthesis

Member: Cytochrome P450 monooxygenase ALT8, gene ALT8, UniProt A0A3G9HB50, EC 1.-.-.-
  Cofactors: heme
  Location: Membrane; Multi-pass membrane protein
  Function: Cytochrome P450 monooxygenase; part of the gene cluster that mediates the biosynthesis of the host-selective toxins (HSTs) AAL-toxins, sphinganine-analog mycotoxins responsible for Alternaria stem canker on tomato by the tomato pathotype (PubMed:18435561, PubMed:19449880, PubMed:19749175). The biosynthesis starts with the polyketide synthase ALT1-catalyzed C-16 carbon chain assembly from one starter acetyl-CoA unit with malonyl-CoA extender units (PubMed:18435561, PubMed:19449880). ALT1 also selectively transfers methyl groups at the first and the third cycle of chain elongation for AAL toxin (PubMed:19449880). The C-16 polyketide chain is released from the enzyme by a nucleophilic attack of a carbanion, which is derived from R-carbon of glycin by decarboxylation, on the carbonyl carbon of polyketide acyl chain (Probable). This step is probably catalyzed by a pyridoxal 5'-phosphate-dependent aminoacyl transferase ALT4 (Probable). The respective functions of the other enzymes encoded by the cluster have still to be elucidated (Probable). The sphingosine N-acyltransferase-like protein ALT7 does not seem to act as a resistance/self-tolerance factor against the toxin in the toxin biosynthetic gene cluster, contrary to what is expected (Ref.5).
  Evidence for the pathway: by similarity
